(CHRNA3:CHRNB4)2:CHRNB3 nAChR activated by acetylcholine. (Human)
Organism: Homo sapiens
Type: Gene Ontology causal activity model
Gene products: CHRNA3, CHRNB3, CHRNB4

Activities:
1. acetylcholine-gated monoatomic cation-selective channel activity, enabled by acetylcholine-gated channel complex (made of CHRNA3, CHRNB3, CHRNB4) [PMID 11118490]
   cation (located in extracellular region) => cation (located in cytoplasm) [PMID 11118490]
   occurs in: synapse [PMID 11118490]
   part of: acetylcholine receptor signaling pathway [PMID 11118490]
   small-molecule activator (+): acetylcholine